Pathway: LPS lipid A biosynthesis
Organism: Enterobacter sp. (strain 638)

Class: Bacterial outer membrane biogenesis

Member: Bifunctional protein GlmU, gene glmU (Ent638_4135), UniProt A4WGF8, EC 2.7.7.23, 2.3.1.157
  alpha-D-glucosamine 1-phosphate + acetyl-CoA = N-acetyl-alpha-D-glucosamine 1-phosphate + CoA + H(+) [RHEA:13725]
  N-acetyl-alpha-D-glucosamine 1-phosphate + UTP + H(+) = UDP-N-acetyl-alpha-D-glucosamine + diphosphate [RHEA:13509]
  Cofactors: Mg(2+)
  Location: Cytoplasm
  Evidence for the pathway: by sequence model
